Heme O biosynthesis in Psychromonas ingrahamii (strain DSM 17664 / CCUG 51855 / 37)

Class: Porphyrin-containing compound metabolism

Sub-pathway: heme O from protoheme
Step 1 of 1: Protoheme IX farnesyltransferase, gene cyoE (Ping_2710), UniProt A1SY55, EC 2.5.1.141
  heme b + (2E,6E)-farnesyl diphosphate + H2O = Fe(II)-heme o + diphosphate [RHEA:28070]
  Location: Cell inner membrane; Multi-pass membrane protein
  Function: Converts heme B (protoheme IX) to heme O by substitution of the vinyl group on carbon 2 of heme B porphyrin ring with a hydroxyethyl farnesyl side group.
  Evidence for the pathway: by sequence model
